1,2-Dimethylhydrazine (part 5 of 21)
Mus musculus, Comparative Toxicogenomics Database, MeSH D019813

- Folic Acid inhibits the reaction [1,2-Dimethylhydrazine results in decreased expression of CACNG7 mRNA] (PMID 22206623)
- [1,2-Dimethylhydrazine co-treated with Folic Acid] results in decreased expression of CACYBP mRNA (PMID 22206623)
- [1,2-Dimethylhydrazine co-treated with Folic Acid] results in increased expression of CADPS mRNA (PMID 22206623)
- [1,2-Dimethylhydrazine co-treated with Folic Acid] results in increased expression of CALM1 mRNA (PMID 22206623)
- [1,2-Dimethylhydrazine co-treated with Folic Acid] results in decreased expression of CALM3 mRNA (PMID 22206623)
- [1,2-Dimethylhydrazine co-treated with Folic Acid] results in decreased expression of CALML4 mRNA (PMID 22206623)
- Folic Acid inhibits the reaction [1,2-Dimethylhydrazine results in increased expression of CALR mRNA] (PMID 22206623)
- [1,2-Dimethylhydrazine co-treated with Folic Acid] results in decreased expression of CALU mRNA (PMID 22206623)
- Folic Acid inhibits the reaction [1,2-Dimethylhydrazine results in decreased expression of CALY mRNA] (PMID 22206623)
- [1,2-Dimethylhydrazine co-treated with Folic Acid] results in decreased expression of CAMK2D mRNA (PMID 22206623)
- [1,2-Dimethylhydrazine co-treated with Folic Acid] results in increased expression of CAMK2G mRNA (PMID 22206623)
- [1,2-Dimethylhydrazine co-treated with Folic Acid] results in decreased expression of CAML mRNA (PMID 22206623)
- Folic Acid inhibits the reaction [1,2-Dimethylhydrazine results in decreased expression of CAND1 mRNA] (PMID 22206623)
- [1,2-Dimethylhydrazine co-treated with Folic Acid] results in increased expression of CAP1 mRNA (PMID 22206623)
- [1,2-Dimethylhydrazine co-treated with Folic Acid] results in decreased expression of CAPN1 mRNA (PMID 22206623)
- [1,2-Dimethylhydrazine co-treated with Folic Acid] results in decreased expression of CAPN10 mRNA (PMID 22206623)
- [1,2-Dimethylhydrazine co-treated with Folic Acid] results in increased expression of CAPN2 mRNA (PMID 22206623)
- [1,2-Dimethylhydrazine co-treated with Folic Acid] results in decreased expression of CAPN5 mRNA (PMID 22206623)
- [1,2-Dimethylhydrazine co-treated with Folic Acid] results in decreased expression of CAPN7 mRNA (PMID 22206623)
- [1,2-Dimethylhydrazine co-treated with Folic Acid] results in decreased expression of CAPN9 mRNA (PMID 22206623)
- [1,2-Dimethylhydrazine co-treated with Folic Acid] results in increased expression of CAPNS1 mRNA (PMID 22206623)
- [1,2-Dimethylhydrazine co-treated with Folic Acid] results in decreased expression of CAPRIN1 mRNA (PMID 22206623)
- [1,2-Dimethylhydrazine co-treated with Folic Acid] results in decreased expression of CAPZA1 mRNA (PMID 22206623)
- [1,2-Dimethylhydrazine co-treated with Folic Acid] results in decreased expression of CAPZA2 mRNA (PMID 22206623)
- [1,2-Dimethylhydrazine co-treated with Folic Acid] results in decreased expression of CAR2 mRNA (PMID 22206623)
- [1,2-Dimethylhydrazine co-treated with Folic Acid] results in decreased expression of CAR4 mRNA (PMID 22206623)
- Folic Acid inhibits the reaction [1,2-Dimethylhydrazine results in increased expression of CARD10 mRNA] (PMID 22206623)
- [1,2-Dimethylhydrazine co-treated with Folic Acid] results in decreased expression of CARHSP1 mRNA (PMID 22206623)
- [1,2-Dimethylhydrazine co-treated with Folic Acid] results in increased expression of CARS1 mRNA (PMID 22206623)
- [1,2-Dimethylhydrazine co-treated with Folic Acid] results in decreased expression of CASKIN2 mRNA (PMID 22206623)
- [1,2-Dimethylhydrazine co-treated with Folic Acid] results in decreased expression of CASP2 mRNA (PMID 22206623)
- [Carboplatin co-treated with 1,2-Dimethylhydrazine] results in increased expression of CASP3 protein (PMID 33190582)
- Carboplatin promotes the reaction [[Pulsatilla saponin A co-treated with 1,2-Dimethylhydrazine] results in increased expression of CASP3 protein] (PMID 33190582)
- [Pulsatilla saponin A co-treated with 1,2-Dimethylhydrazine] results in increased expression of CASP3 protein (PMID 33190582)
- Pulsatilla saponin A promotes the reaction [[Carboplatin co-treated with 1,2-Dimethylhydrazine] results in increased expression of CASP3 protein] (PMID 33190582)
- [1,2-Dimethylhydrazine co-treated with Folic Acid] results in decreased expression of CASP4 mRNA (PMID 22206623)
- [1,2-Dimethylhydrazine co-treated with Folic Acid] results in decreased expression of CASP6 mRNA (PMID 22206623)
- [1,2-Dimethylhydrazine co-treated with Folic Acid] results in decreased expression of CASP8 mRNA (PMID 22206623)
- [1,2-Dimethylhydrazine co-treated with Folic Acid] results in decreased expression of CASZ1 mRNA (PMID 22206623)
- [1,2-Dimethylhydrazine co-treated with Folic Acid] results in decreased expression of CAT mRNA (PMID 22206623)
- Arsenic Trioxide affects the reaction [1,2-Dimethylhydrazine results in decreased activity of CAT protein] (PMID 30090573)
- [1,2-Dimethylhydrazine co-treated with Folic Acid] results in decreased expression of CAV1 mRNA (PMID 22206623)
- [1,2-Dimethylhydrazine co-treated with Folic Acid] results in increased expression of CAVIN1 mRNA (PMID 22206623)
- [1,2-Dimethylhydrazine co-treated with Folic Acid] results in increased expression of CBARP mRNA (PMID 22206623)
- Folic Acid inhibits the reaction [1,2-Dimethylhydrazine results in decreased expression of CBFA2T2 mRNA] (PMID 22206623)
- [1,2-Dimethylhydrazine co-treated with Folic Acid] results in decreased expression of CBLL1 mRNA (PMID 22206623)
- [1,2-Dimethylhydrazine co-treated with Folic Acid] results in decreased expression of CBR2 mRNA (PMID 22206623)
- [1,2-Dimethylhydrazine co-treated with Folic Acid] results in decreased expression of CBR3 mRNA (PMID 22206623)
- [1,2-Dimethylhydrazine co-treated with Folic Acid] results in decreased expression of CBR4 mRNA (PMID 22206623)
- [1,2-Dimethylhydrazine co-treated with Folic Acid] results in decreased expression of CBX3 mRNA (PMID 22206623)
- [1,2-Dimethylhydrazine co-treated with Folic Acid] results in decreased expression of CBX4 mRNA (PMID 22206623)
- [1,2-Dimethylhydrazine co-treated with Folic Acid] results in increased expression of CBY2 mRNA (PMID 22206623)
- [1,2-Dimethylhydrazine co-treated with Folic Acid] results in increased expression of CCDC107 mRNA (PMID 22206623)
- Folic Acid inhibits the reaction [1,2-Dimethylhydrazine results in increased expression of CCDC115 mRNA] (PMID 22206623)
- [1,2-Dimethylhydrazine co-treated with Folic Acid] results in decreased expression of CCDC12 mRNA (PMID 22206623)
- [1,2-Dimethylhydrazine co-treated with Folic Acid] results in decreased expression of CCDC124 mRNA (PMID 22206623)
- [1,2-Dimethylhydrazine co-treated with Folic Acid] results in decreased expression of CCDC127 mRNA (PMID 22206623)
- [1,2-Dimethylhydrazine co-treated with Folic Acid] results in decreased expression of CCDC159 mRNA (PMID 22206623)
- [1,2-Dimethylhydrazine co-treated with Folic Acid] results in decreased expression of CCDC167 mRNA (PMID 22206623)
- [1,2-Dimethylhydrazine co-treated with Folic Acid] results in increased expression of CCDC174 mRNA (PMID 22206623)
- [1,2-Dimethylhydrazine co-treated with Folic Acid] results in decreased expression of CCDC181 mRNA (PMID 22206623)
- [1,2-Dimethylhydrazine co-treated with Folic Acid] results in decreased expression of CCDC191 mRNA (PMID 22206623)
- [1,2-Dimethylhydrazine co-treated with Folic Acid] results in decreased expression of CCDC22 mRNA (PMID 22206623)
- [1,2-Dimethylhydrazine co-treated with Folic Acid] results in decreased expression of CCDC32 mRNA (PMID 22206623)
- [1,2-Dimethylhydrazine co-treated with Folic Acid] results in decreased expression of CCDC51 mRNA (PMID 22206623)
- [1,2-Dimethylhydrazine co-treated with Folic Acid] results in decreased expression of CCDC6 mRNA (PMID 22206623)
- [1,2-Dimethylhydrazine co-treated with Folic Acid] results in decreased expression of CCDC61 mRNA (PMID 22206623)
- [1,2-Dimethylhydrazine co-treated with Folic Acid] results in decreased expression of CCDC68 mRNA (PMID 22206623)
- [1,2-Dimethylhydrazine co-treated with Folic Acid] results in decreased expression of CCDC71 mRNA (PMID 22206623)
- [1,2-Dimethylhydrazine co-treated with Folic Acid] results in decreased expression of CCDC71L mRNA (PMID 22206623)
- [1,2-Dimethylhydrazine co-treated with Folic Acid] results in decreased expression of CCDC80 mRNA (PMID 22206623)
- Folic Acid inhibits the reaction [1,2-Dimethylhydrazine results in increased expression of CCDC86 mRNA] (PMID 22206623)
- Folic Acid inhibits the reaction [1,2-Dimethylhydrazine results in increased expression of CCDC88B mRNA] (PMID 22206623)
- [1,2-Dimethylhydrazine co-treated with Folic Acid] results in decreased expression of CCDC97 mRNA (PMID 22206623)
- [1,2-Dimethylhydrazine co-treated with Folic Acid] results in decreased expression of CCHCR1 mRNA (PMID 22206623)
- [1,2-Dimethylhydrazine co-treated with Folic Acid] results in decreased expression of CCK mRNA (PMID 22206623)
- [1,2-Dimethylhydrazine co-treated with Folic Acid] results in increased expression of CCL21A mRNA (PMID 22206623)
- [1,2-Dimethylhydrazine co-treated with Folic Acid] results in decreased expression of CCL6 mRNA (PMID 22206623)
- Folic Acid inhibits the reaction [1,2-Dimethylhydrazine results in increased expression of CCL8 mRNA] (PMID 22206623)
- [1,2-Dimethylhydrazine co-treated with Folic Acid] results in decreased expression of CCL9 mRNA (PMID 22206623)
- [1,2-Dimethylhydrazine co-treated with Folic Acid] results in increased expression of CCM2 mRNA (PMID 22206623)
- [1,2-Dimethylhydrazine co-treated with Folic Acid] results in decreased expression of CCNA2 mRNA (PMID 22206623)
- [1,2-Dimethylhydrazine co-treated with Folic Acid] results in decreased expression of CCNB2 mRNA (PMID 22206623)
- Carboplatin inhibits the reaction [1,2-Dimethylhydrazine results in increased expression of CCND1 protein] (PMID 33190582)
- Carboplatin promotes the reaction [Pulsatilla saponin A inhibits the reaction [1,2-Dimethylhydrazine results in increased expression of CCND1 protein]] (PMID 33190582)
- Pulsatilla saponin A inhibits the reaction [1,2-Dimethylhydrazine results in increased expression of CCND1 protein] (PMID 33190582)
- Pulsatilla saponin A promotes the reaction [Carboplatin inhibits the reaction [1,2-Dimethylhydrazine results in increased expression of CCND1 protein]] (PMID 33190582)
- Folic Acid inhibits the reaction [1,2-Dimethylhydrazine results in increased expression of CCND2 mRNA] (PMID 22206623)
- Folic Acid inhibits the reaction [1,2-Dimethylhydrazine results in increased expression of CCND3 mRNA] (PMID 22206623)
- [1,2-Dimethylhydrazine co-treated with Folic Acid] results in decreased expression of CCNDBP1 mRNA (PMID 22206623)
- [1,2-Dimethylhydrazine co-treated with Folic Acid] results in decreased expression of CCNG1 mRNA (PMID 22206623)
- [1,2-Dimethylhydrazine co-treated with Folic Acid] results in decreased expression of CCNG2 mRNA (PMID 22206623)
- Folic Acid inhibits the reaction [1,2-Dimethylhydrazine results in increased expression of CCNL2 mRNA] (PMID 22206623)
- [1,2-Dimethylhydrazine co-treated with Folic Acid] results in decreased expression of CCNQ mRNA (PMID 22206623)
- [1,2-Dimethylhydrazine co-treated with Folic Acid] results in decreased expression of CCNT1 mRNA (PMID 22206623)
- [1,2-Dimethylhydrazine co-treated with Folic Acid] results in increased expression of CCP110 mRNA (PMID 22206623)
- [1,2-Dimethylhydrazine co-treated with Folic Acid] results in increased expression of CCR6 mRNA (PMID 22206623)
- Folic Acid inhibits the reaction [1,2-Dimethylhydrazine results in decreased expression of CCR9 mRNA] (PMID 22206623)
- [1,2-Dimethylhydrazine co-treated with Folic Acid] results in increased expression of CCSER2 mRNA (PMID 22206623)
- Folic Acid inhibits the reaction [1,2-Dimethylhydrazine results in increased expression of CCT3 mRNA] (PMID 22206623)
- [1,2-Dimethylhydrazine co-treated with Folic Acid] results in decreased expression of CCT4 mRNA (PMID 22206623)
- [1,2-Dimethylhydrazine co-treated with Folic Acid] results in decreased expression of CCT5 mRNA (PMID 22206623)
- Folic Acid inhibits the reaction [1,2-Dimethylhydrazine results in increased expression of CCT6A mRNA] (PMID 22206623)
- [1,2-Dimethylhydrazine co-treated with Folic Acid] results in decreased expression of CCT7 mRNA (PMID 22206623)
- [1,2-Dimethylhydrazine co-treated with Folic Acid] results in decreased expression of CCT8 mRNA (PMID 22206623)
- [1,2-Dimethylhydrazine co-treated with Folic Acid] results in decreased expression of CCZ1 mRNA (PMID 22206623)
- [1,2-Dimethylhydrazine co-treated with Folic Acid] results in decreased expression of CD14 mRNA (PMID 22206623)
- [1,2-Dimethylhydrazine co-treated with Folic Acid] results in decreased expression of CD151 mRNA (PMID 22206623)
- [1,2-Dimethylhydrazine co-treated with Folic Acid] results in increased expression of CD200 mRNA (PMID 22206623)
- [1,2-Dimethylhydrazine co-treated with Folic Acid] results in decreased expression of CD24A mRNA (PMID 22206623)
- [1,2-Dimethylhydrazine co-treated with Folic Acid] results in decreased expression of CD302 mRNA (PMID 22206623)
- [1,2-Dimethylhydrazine co-treated with Folic Acid] results in decreased expression of CD320 mRNA (PMID 22206623)
- [1,2-Dimethylhydrazine co-treated with Folic Acid] results in decreased expression of CD34 mRNA (PMID 22206623)
- [1,2-Dimethylhydrazine co-treated with Folic Acid] results in decreased expression of CD36 mRNA (PMID 22206623)
- [1,2-Dimethylhydrazine co-treated with Folic Acid] results in increased expression of CD37 mRNA (PMID 22206623)
- Folic Acid inhibits the reaction [1,2-Dimethylhydrazine results in decreased expression of CD3E mRNA] (PMID 22206623)
- [1,2-Dimethylhydrazine co-treated with Folic Acid] results in decreased expression of CD47 mRNA (PMID 22206623)
- [1,2-Dimethylhydrazine co-treated with Folic Acid] results in increased expression of CD48 mRNA (PMID 22206623)
- Folic Acid inhibits the reaction [1,2-Dimethylhydrazine results in increased expression of CD55 mRNA] (PMID 22206623)
- [1,2-Dimethylhydrazine co-treated with Folic Acid] results in decreased expression of CD81 mRNA (PMID 22206623)
- [1,2-Dimethylhydrazine co-treated with Folic Acid] results in decreased expression of CD9 mRNA (PMID 22206623)
- [1,2-Dimethylhydrazine co-treated with Folic Acid] results in increased expression of CD93 mRNA (PMID 22206623)
- [1,2-Dimethylhydrazine co-treated with Folic Acid] results in increased expression of CD99 mRNA (PMID 22206623)
- Folic Acid inhibits the reaction [1,2-Dimethylhydrazine results in increased expression of CDC123 mRNA] (PMID 22206623)
- Folic Acid inhibits the reaction [1,2-Dimethylhydrazine results in decreased expression of CDC14B mRNA] (PMID 22206623)
- [1,2-Dimethylhydrazine co-treated with Folic Acid] results in decreased expression of CDC20 mRNA (PMID 22206623)
- [1,2-Dimethylhydrazine co-treated with Folic Acid] results in decreased expression of CDC26 mRNA (PMID 22206623)
- [1,2-Dimethylhydrazine co-treated with Folic Acid] results in decreased expression of CDC27 mRNA (PMID 22206623)
- [1,2-Dimethylhydrazine co-treated with Folic Acid] results in increased expression of CDC34 mRNA (PMID 22206623)
- [1,2-Dimethylhydrazine co-treated with Folic Acid] results in decreased expression of CDC42 mRNA (PMID 22206623)
- [1,2-Dimethylhydrazine co-treated with Folic Acid] results in decreased expression of CDC42EP2 mRNA (PMID 22206623)
- [1,2-Dimethylhydrazine co-treated with Folic Acid] results in increased expression of CDC42EP4 mRNA (PMID 22206623)
- Folic Acid inhibits the reaction [1,2-Dimethylhydrazine results in increased expression of CDC42SE1 mRNA] (PMID 22206623)
- [1,2-Dimethylhydrazine co-treated with Folic Acid] results in increased expression of CDC42SE2 mRNA (PMID 22206623)
- [1,2-Dimethylhydrazine co-treated with Folic Acid] results in decreased expression of CDCA7 mRNA (PMID 22206623)
- [1,2-Dimethylhydrazine co-treated with Folic Acid] results in decreased expression of CDCA8 mRNA (PMID 22206623)
- [1,2-Dimethylhydrazine co-treated with Folic Acid] results in decreased expression of CDH1 mRNA (PMID 22206623)
- Folic Acid inhibits the reaction [1,2-Dimethylhydrazine results in increased expression of CDH13 mRNA] (PMID 22206623)
- [1,2-Dimethylhydrazine co-treated with Folic Acid] results in increased expression of CDHR2 mRNA (PMID 22206623)
- Folic Acid inhibits the reaction [1,2-Dimethylhydrazine results in increased expression of CDK10 mRNA] (PMID 22206623)
- [1,2-Dimethylhydrazine co-treated with Folic Acid] results in decreased expression of CDK18 mRNA (PMID 22206623)
- [1,2-Dimethylhydrazine co-treated with Folic Acid] results in decreased expression of CDK19 mRNA (PMID 22206623)
- Folic Acid inhibits the reaction [1,2-Dimethylhydrazine results in increased expression of CDK2AP1 mRNA] (PMID 22206623)
- [1,2-Dimethylhydrazine co-treated with Folic Acid] results in increased expression of CDK4 mRNA (PMID 22206623)
- Folic Acid inhibits the reaction [1,2-Dimethylhydrazine results in increased expression of CDK5 mRNA] (PMID 22206623)
- Folic Acid inhibits the reaction [1,2-Dimethylhydrazine results in increased expression of CDK9 mRNA] (PMID 22206623)
- [1,2-Dimethylhydrazine co-treated with Folic Acid] results in decreased expression of CDKAL1 mRNA (PMID 22206623)
- [1,2-Dimethylhydrazine co-treated with Folic Acid] results in decreased expression of CDKN1A mRNA (PMID 22206623)
- Folic Acid inhibits the reaction [1,2-Dimethylhydrazine results in decreased expression of CDKN1B mRNA] (PMID 22206623)
- [NFE2L2 protein affects the susceptibility to 1,2-Dimethylhydrazine] which results in increased expression of CDKN2A mRNA (PMID 26388957)
- sulforaphane inhibits the reaction [[NFE2L2 protein affects the susceptibility to 1,2-Dimethylhydrazine] which results in increased expression of CDKN2A mRNA] (PMID 26388957)
- sulforaphane promotes the reaction [1,2-Dimethylhydrazine results in increased expression of CDKN2A mRNA] (PMID 26388957)
- sulforaphane promotes the reaction [1,2-Dimethylhydrazine results in increased expression of CDKN2A protein] (PMID 26388957)
- [1,2-Dimethylhydrazine co-treated with Folic Acid] results in decreased expression of CDKN2B mRNA (PMID 22206623)
- [NFE2L2 protein affects the susceptibility to 1,2-Dimethylhydrazine] which results in decreased expression of CDKN2B mRNA (PMID 26388957)
- [1,2-Dimethylhydrazine co-treated with Folic Acid] results in decreased expression of CDKN2C mRNA (PMID 22206623)
- [1,2-Dimethylhydrazine co-treated with Folic Acid] results in decreased expression of CDO1 mRNA (PMID 22206623)
- [1,2-Dimethylhydrazine co-treated with Folic Acid] results in decreased expression of CDPF1 mRNA (PMID 22206623)
- Folic Acid inhibits the reaction [1,2-Dimethylhydrazine results in increased expression of CDR2L mRNA] (PMID 22206623)
- [1,2-Dimethylhydrazine co-treated with Folic Acid] results in decreased expression of CDT1 mRNA (PMID 22206623)
- [1,2-Dimethylhydrazine co-treated with Folic Acid] results in increased expression of CDX1 mRNA (PMID 22206623)
- [1,2-Dimethylhydrazine co-treated with Folic Acid] results in decreased expression of CDX2 mRNA (PMID 22206623)
- Folic Acid inhibits the reaction [1,2-Dimethylhydrazine results in increased expression of CEBPA mRNA] (PMID 22206623)
- [1,2-Dimethylhydrazine co-treated with Folic Acid] results in increased expression of CEBPB mRNA (PMID 22206623)
- [1,2-Dimethylhydrazine co-treated with Folic Acid] results in decreased expression of CEBPD mRNA (PMID 22206623)
- [1,2-Dimethylhydrazine co-treated with Folic Acid] results in decreased expression of CEBPZOS mRNA (PMID 22206623)
- [1,2-Dimethylhydrazine co-treated with Folic Acid] results in decreased expression of CELA1 mRNA (PMID 22206623)
- [1,2-Dimethylhydrazine co-treated with Folic Acid] results in decreased expression of CELF1 mRNA (PMID 22206623)
- [1,2-Dimethylhydrazine co-treated with Folic Acid] results in increased expression of CELF2 mRNA (PMID 22206623)
- [1,2-Dimethylhydrazine co-treated with Folic Acid] results in decreased expression of CELSR1 mRNA (PMID 22206623)
- Folic Acid inhibits the reaction [1,2-Dimethylhydrazine results in increased expression of CENPB mRNA] (PMID 22206623)
- [1,2-Dimethylhydrazine co-treated with Folic Acid] results in decreased expression of CENPX mRNA (PMID 22206623)
- [1,2-Dimethylhydrazine co-treated with Folic Acid] results in decreased expression of CEP164 mRNA (PMID 22206623)
- [1,2-Dimethylhydrazine co-treated with Folic Acid] results in increased expression of CEP170B mRNA (PMID 22206623)
- [1,2-Dimethylhydrazine co-treated with Folic Acid] results in decreased expression of CEP19 mRNA (PMID 22206623)
- [1,2-Dimethylhydrazine co-treated with Folic Acid] results in decreased expression of CEP250 mRNA (PMID 22206623)
- [1,2-Dimethylhydrazine co-treated with Folic Acid] results in increased expression of CEP43 mRNA (PMID 22206623)
- [1,2-Dimethylhydrazine co-treated with Folic Acid] results in decreased expression of CEP63 mRNA (PMID 22206623)
- [1,2-Dimethylhydrazine co-treated with Folic Acid] results in decreased expression of CEP83 mRNA (PMID 22206623)
- [1,2-Dimethylhydrazine co-treated with Folic Acid] results in decreased expression of CEP89 mRNA (PMID 22206623)
- [1,2-Dimethylhydrazine co-treated with Folic Acid] results in increased expression of CEP95 mRNA (PMID 22206623)
- [1,2-Dimethylhydrazine co-treated with Folic Acid] results in decreased expression of CERS2 mRNA (PMID 22206623)
- [1,2-Dimethylhydrazine co-treated with Folic Acid] results in decreased expression of CES2E mRNA (PMID 22206623)
- [1,2-Dimethylhydrazine co-treated with Folic Acid] results in increased expression of CETN2 mRNA (PMID 22206623)
- [1,2-Dimethylhydrazine co-treated with Folic Acid] results in decreased expression of CETN3 mRNA (PMID 22206623)
- [1,2-Dimethylhydrazine co-treated with Folic Acid] results in decreased expression of CFAP20 mRNA (PMID 22206623)
- [1,2-Dimethylhydrazine co-treated with Folic Acid] results in decreased expression of CFAP298 mRNA (PMID 22206623)
- [1,2-Dimethylhydrazine co-treated with Folic Acid] results in decreased expression of CFB mRNA (PMID 22206623)
- [1,2-Dimethylhydrazine co-treated with Folic Acid] results in decreased expression of CFDP1 mRNA (PMID 22206623)
- Folic Acid inhibits the reaction [1,2-Dimethylhydrazine results in decreased expression of CFHR2 mRNA] (PMID 22206623)
- Folic Acid inhibits the reaction [1,2-Dimethylhydrazine results in decreased expression of CFL2 mRNA] (PMID 22206623)
- Folic Acid inhibits the reaction [1,2-Dimethylhydrazine results in decreased expression of CFLAR mRNA] (PMID 22206623)
- [1,2-Dimethylhydrazine co-treated with Folic Acid] results in decreased expression of CGREF1 mRNA (PMID 22206623)
- [1,2-Dimethylhydrazine co-treated with Folic Acid] results in decreased expression of CHAC2 mRNA (PMID 22206623)
- [1,2-Dimethylhydrazine co-treated with Folic Acid] results in decreased expression of CHAF1B mRNA (PMID 22206623)
- [1,2-Dimethylhydrazine co-treated with Folic Acid] results in decreased expression of CHCHD1 mRNA (PMID 22206623)
- [1,2-Dimethylhydrazine co-treated with Folic Acid] results in decreased expression of CHCHD10 mRNA (PMID 22206623)
- [1,2-Dimethylhydrazine co-treated with Folic Acid] results in decreased expression of CHCHD2 mRNA (PMID 22206623)
- [1,2-Dimethylhydrazine co-treated with Folic Acid] results in decreased expression of CHCHD3 mRNA (PMID 22206623)
- [1,2-Dimethylhydrazine co-treated with Folic Acid] results in decreased expression of CHCHD4 mRNA (PMID 22206623)
- [1,2-Dimethylhydrazine co-treated with Folic Acid] results in decreased expression of CHCHD5 mRNA (PMID 22206623)
- [1,2-Dimethylhydrazine co-treated with Folic Acid] results in decreased expression of CHCHD6 mRNA (PMID 22206623)
- [1,2-Dimethylhydrazine co-treated with Folic Acid] results in decreased expression of CHCHD7 mRNA (PMID 22206623)
- [1,2-Dimethylhydrazine co-treated with Folic Acid] results in increased expression of CHD3 mRNA (PMID 22206623)
- [1,2-Dimethylhydrazine co-treated with Folic Acid] results in decreased expression of CHERP mRNA (PMID 22206623)
- [1,2-Dimethylhydrazine co-treated with Folic Acid] results in increased expression of CHFR mRNA (PMID 22206623)
- [1,2-Dimethylhydrazine co-treated with Folic Acid] results in decreased expression of CHGA mRNA (PMID 22206623)
- [1,2-Dimethylhydrazine co-treated with Folic Acid] results in decreased expression of CHGB mRNA (PMID 22206623)
- [1,2-Dimethylhydrazine co-treated with Folic Acid] results in decreased expression of CHIC2 mRNA (PMID 22206623)
- [1,2-Dimethylhydrazine co-treated with Folic Acid] results in decreased expression of CHMP1A mRNA (PMID 22206623)
- [1,2-Dimethylhydrazine co-treated with Folic Acid] results in decreased expression of CHMP1B mRNA (PMID 22206623)
- [1,2-Dimethylhydrazine co-treated with Folic Acid] results in decreased expression of CHMP2A mRNA (PMID 22206623)
- [1,2-Dimethylhydrazine co-treated with Folic Acid] results in decreased expression of CHMP2B mRNA (PMID 22206623)
- [1,2-Dimethylhydrazine co-treated with Folic Acid] results in decreased expression of CHMP4B mRNA (PMID 22206623)
- [1,2-Dimethylhydrazine co-treated with Folic Acid] results in decreased expression of CHMP5 mRNA (PMID 22206623)
- [1,2-Dimethylhydrazine co-treated with Folic Acid] results in decreased expression of CHMP7 mRNA (PMID 22206623)
- Folic Acid inhibits the reaction [1,2-Dimethylhydrazine results in decreased expression of CHP1 mRNA] (PMID 22206623)
- Folic Acid inhibits the reaction [1,2-Dimethylhydrazine results in increased expression of CHRAC1 mRNA] (PMID 22206623)
- [1,2-Dimethylhydrazine co-treated with Folic Acid] results in increased expression of CHST1 mRNA (PMID 22206623)
- [1,2-Dimethylhydrazine co-treated with Folic Acid] results in decreased expression of CHST14 mRNA (PMID 22206623)
- [1,2-Dimethylhydrazine co-treated with Folic Acid] results in decreased expression of CHST15 mRNA (PMID 22206623)
- [1,2-Dimethylhydrazine co-treated with Folic Acid] results in increased expression of CHST3 mRNA (PMID 22206623)
- Folic Acid inhibits the reaction [1,2-Dimethylhydrazine results in increased expression of CHSY1 mRNA] (PMID 22206623)
- [1,2-Dimethylhydrazine co-treated with Folic Acid] results in increased expression of CHTF8 mRNA (PMID 22206623)
- [1,2-Dimethylhydrazine co-treated with Folic Acid] results in decreased expression of CHTOP mRNA (PMID 22206623)
- Folic Acid inhibits the reaction [1,2-Dimethylhydrazine results in decreased expression of CHUK mRNA] (PMID 22206623)
- [1,2-Dimethylhydrazine co-treated with Folic Acid] results in decreased expression of CHURC1 mRNA (PMID 22206623)
- [1,2-Dimethylhydrazine co-treated with Folic Acid] results in decreased expression of CIAO1 mRNA (PMID 22206623)
- [1,2-Dimethylhydrazine co-treated with Folic Acid] results in decreased expression of CIAO2A mRNA (PMID 22206623)
- [1,2-Dimethylhydrazine co-treated with Folic Acid] results in decreased expression of CIAO2B mRNA (PMID 22206623)
- [1,2-Dimethylhydrazine co-treated with Folic Acid] results in decreased expression of CIAO3 mRNA (PMID 22206623)
- [1,2-Dimethylhydrazine co-treated with Folic Acid] results in increased expression of CIAPIN1 mRNA (PMID 22206623)
- [1,2-Dimethylhydrazine co-treated with Folic Acid] results in decreased expression of CIBAR1 mRNA (PMID 22206623)
- [1,2-Dimethylhydrazine co-treated with Folic Acid] results in decreased expression of CILK1 mRNA (PMID 22206623)
- [1,2-Dimethylhydrazine co-treated with Folic Acid] results in decreased expression of CIPC mRNA (PMID 22206623)
- [1,2-Dimethylhydrazine co-treated with Folic Acid] results in decreased expression of CISD1 mRNA (PMID 22206623)
- [1,2-Dimethylhydrazine co-treated with Folic Acid] results in decreased expression of CISD3 mRNA (PMID 22206623)
- [1,2-Dimethylhydrazine co-treated with Folic Acid] results in decreased expression of CITED2 mRNA (PMID 22206623)
- [1,2-Dimethylhydrazine co-treated with Folic Acid] results in decreased expression of CITED4 mRNA (PMID 22206623)
- Folic Acid inhibits the reaction [1,2-Dimethylhydrazine results in increased expression of CKS1B mRNA] (PMID 22206623)
- [1,2-Dimethylhydrazine co-treated with Folic Acid] results in decreased expression of CLCA3B mRNA (PMID 22206623)
- [1,2-Dimethylhydrazine co-treated with Folic Acid] results in decreased expression of CLCN2 mRNA (PMID 22206623)
- [1,2-Dimethylhydrazine co-treated with Folic Acid] results in decreased expression of CLCN4 mRNA (PMID 22206623)
- [1,2-Dimethylhydrazine co-treated with Folic Acid] results in decreased expression of CLDN15 mRNA (PMID 22206623)
- [1,2-Dimethylhydrazine co-treated with Folic Acid] results in decreased expression of CLDN3 mRNA (PMID 22206623)
- Folic Acid inhibits the reaction [1,2-Dimethylhydrazine results in increased expression of CLEC2D mRNA] (PMID 22206623)
- Folic Acid inhibits the reaction [1,2-Dimethylhydrazine results in decreased expression of CLEC2E mRNA] (PMID 22206623)
- Folic Acid inhibits the reaction [1,2-Dimethylhydrazine results in decreased expression of CLEC2I mRNA] (PMID 22206623)
- [1,2-Dimethylhydrazine co-treated with Folic Acid] results in decreased expression of CLIC1 mRNA (PMID 22206623)
- [1,2-Dimethylhydrazine co-treated with Folic Acid] results in increased expression of CLIP1 mRNA (PMID 22206623)
- [1,2-Dimethylhydrazine co-treated with Folic Acid] results in increased expression of CLIP3 mRNA (PMID 22206623)
- [1,2-Dimethylhydrazine co-treated with Folic Acid] results in decreased expression of CLK1 mRNA (PMID 22206623)
- Folic Acid inhibits the reaction [1,2-Dimethylhydrazine results in increased expression of CLK3 mRNA] (PMID 22206623)
- Folic Acid inhibits the reaction [1,2-Dimethylhydrazine results in decreased expression of CLK4 mRNA] (PMID 22206623)
